Bromazepam Drug Metabolism Action Pathway (PW145443)

Organism: Homo sapiens
Category: Drug Action

Compounds and other labels in the diagram
Bromazepam